Pathway: dTMP biosynthesis via salvage pathway
Organism: Escherichia coli O157:H7

Class: Pyrimidine metabolism

Sub-pathway: dTMP from thymine
Step 1 of 2: Thymidine phosphorylase, gene deoA (Z5984), UniProt Q8XB35, EC 2.4.2.4
  thymidine + phosphate = 2-deoxy-alpha-D-ribose 1-phosphate + thymine [RHEA:16037]
  Function: The enzymes which catalyze the reversible phosphorolysis of pyrimidine nucleosides are involved in the degradation of these compounds and in their utilization as carbon and energy sources, or in the rescue of pyrimidine bases for nucleotide synthesis.
  Evidence for the pathway: by sequence model
